(1,3)-β-D-xylan degradation

Organisms with evidence: Vibrio sp. XY-214
Source: MetaCyc
The source copy stores no step order; order and directions below are inferred from shared metabolites.

Identifier: PWY-6789
Synonyms: (1,3)-β-D-xylan degradation
Pathway class: Glycan Pathways; Xylan Degradation
Expected taxonomic range: Fungi; Bacteria

Reaction steps:
1. a (1->3)-β-D-xylan + H2O => (1,3)-β-xylotetraose + (1,3)-β-xylotriose + (1,3)-β-xylobiose (EC 3.2.1.32; 3.2.1.32-RXN)
   enzyme: endo-1,3-beta-xylanase [Vibrio sp. XY-214], encoded by txyA (Q9LCB9); located in extracellular space
2. a (1->3)-β-D-xylan oligosaccharide + H2O => β-D-xylopyranose (EC 3.2.1.72; 3.2.1.72-RXN)
   enzyme: xylan 1,3-β-xylosidase [Vibrio sp. XY-214], encoded by xloA (A9ZND1); inhibited by Hg2+, Mn2+, Cu2+, Ag+, Zn2+, Pb2+

Genes (2): txyA, xloA
